Organism: Homo sapiens

Regulation collected from pathway and interaction resources:
1. PRKACA (cAMP-dependent protein kinase catalytic subunit alpha) activates [this gene product] [Adhesome, BioGRID, CA1, Cui2007, HINT, HPRD, HPRD-phos, PhosphoPoint, PhosphoSite, SIGNOR, Wang, iPTMnet, phosphoELM; PMID 15082510, 20664520, 8663227, 9639573, 20196770, 18212344, 20068231, 15131123, 15182229, 18845247]
2. ARRB1 (Beta-arrestin-1) activates [this gene product] [CA1, Cui2007, Lit-BM-17, SPIKE, Wang; PMID 12399592, 12552097, 14500724, 19372219, 16189514]
3. MAPK3 (Mitogen-activated protein kinase 3) inhibits [this gene product] [PhosphoSite, SIGNOR, iPTMnet; PMID 10022832, 10828059, 11030732, 16973330, 27595237]
4. MAPK1 (Mitogen-activated protein kinase 1) inhibits (majority of sources) or activates [this gene product] [Adhesome, PhosphoSite, SIGNOR, iPTMnet; PMID 10022832, 10828059, 9915826, 16973330]
5. LYN (Tyrosine-protein kinase Lyn) acts on [this gene product] [Lit-BM-17, PhosphoPoint; PMID 10571082]
6. MAPKAPK2 (MAP kinase-activated protein kinase 2) acts on [this gene product] [PhosphoSite; PMID 31209056]
7. Signalling regulators without a cited paper, each acts on [this gene product]: ABL1, FYN, SRC [PhosphoPoint]
8. CREB1 (Cyclic AMP-responsive element-binding protein 1) induces transcription of [this gene product] [GEREDB, ReMap, RegNetwork, TRED, DoRothEA confidence B; PMID 15937214]
9. FOXP3 (Forkhead box protein P3) regulates transcription of [this gene product] [HTRIdb; PMID 20554955]
10. HIF1A (Hypoxia-inducible factor 1-alpha) regulates transcription of [this gene product] [ARACNe-GTEx, HTRIdb, PAZAR, ReMap, DoRothEA confidence B; PMID 19828020]
11. STAT1 (Signal transducer and activator of transcription 1-alpha/beta) regulates transcription of [this gene product] [PAZAR, ReMap, DoRothEA confidence B; PMID 17558387]
12. hsa-miR-139 targets the mRNA of [this gene product] [miRTarBase; PMID 27383270, 37794118]
13. hsa-miR-105 targets the mRNA of [this gene product] [miRTarBase; PMID 33985571]
14. hsa-miR-373-3p targets the mRNA of [this gene product] [miRTarBase; PMID 31572429]
15. Phosphorylation at Ser13 by PRKACA [KEA, PhosphoSite; PMID 8663227]
16. Phosphorylation at Ser54 by PRKACA [HPRD, KEA, PhosphoSite; PMID 18212344, 20068231, 8663227]
17. Phosphorylation at Ser126 by PRKACA [PhosphoSite]
18. Phosphorylation at Ser133 by MAPKAPK2 [PhosphoSite]
19. Phosphorylation at Ser190 by PRKACA [HPRD, PhosphoSite, phosphoELM; PMID 18212344, 20068231, 8663227]
20. Phosphorylation at Ser413 by MAPK1 [PhosphoSite]
21. Phosphorylation at Ser490 by MAPK1 [PhosphoSite]
22. Phosphorylation at Ser579 by MAPK1 [PhosphoSite, SIGNOR; PMID 10828059]; MAPK3 [PhosphoSite]
23. Phosphorylation at Ser651 by MAPK3 [PhosphoSite]
24. Phosphorylation at Ser715 by MAPK1 [PhosphoSite, SIGNOR; PMID 10022832, 10828059, 16973330]; MAPK3 [PhosphoSite, SIGNOR; PMID 10828059]
25. Binding partners, no direction known: ARRB2 [HINT, Lit-BM-17, SPIKE; PMID 14500724, 17620599, 19955404, 20664520, 16189514]; [this gene product] [HINT, HPRD; PMID 12387865, 12842049, 14609333, 14668322, 15260978, 15576036, 15685167, 16539372, 17582435, 17727341, 20037581, 22030030, 22371117, 24984230, 27933955, 28159622, 29502405, 29652483, 29672041, 29975048, 30108788, 31013090, 31099559, 31327675, 31378593, 32115956, 33054196, 33218684, 33234690, 34171658, 34520193, 34603793, 35188767, 35688178, 35985255, 37094153, 37918035]; PDE4DIP [HPRD, SPIKE; PMID 11134006, 16713569]; RACK1 [Adhesome, HINT, HPRD, Lit-BM-17, SPIKE; PMID 10329691, 11516626, 12193273, 19372219, 16189514]

Intercellular roles and location: intracellular, plasma membrane, receptor
NetPath pathways: Thyroid-stimulating hormone (TSH)

Target: PDE4D
Identifier: Q08499
Protein name: 3',5'-cyclic-AMP phosphodiesterase 4D